MNXR119434: sanguinarine reductase

Reaction: NAD(P) + dihydrochelerythrine = NAD(P)H + chelerythrine
Not balanced or not checked.
Compounds:
- NAD(P) (MNXM137; metacycM:NAD-P-OR-NOP), C21H25N7O14P2*, charge -1, SMILES [*]O[C@@H]1[C@H](O)[C@@H](COP(=O)([O-])OP(=O)([O-])OC[C@H]2O[C@@H]([N+]3=CC=CC(C(N)=O)=C3)[C@H](O)[C@@H]2O)O[C@H]1N1C=NC2=C(N)N=CN=C21
- dihydrochelerythrine (MNXM147468; chebi:140672), C21H19NO4, charge 0, SMILES COC1=C(OC)C2=C(C=C1)C1=CC=C3C=C4OCOC4=CC3=C1N(C)C2
- NAD(P)H (MNXM162231; metacycM:NADH-P-OR-NOP), C21H26N7O14P2*, charge -2, SMILES [*]O[C@@H]1[C@H](O)[C@@H](COP(=O)([O-])OP(=O)([O-])OC[C@H]2O[C@@H](N3C=CCC(C(N)=O)=C3)[C@H](O)[C@@H]2O)O[C@H]1N1C=NC2=C1N=CN=C2N
- chelerythrine (MNXM46264; chebi:78373), C21H18NO4, charge 1, SMILES COC1=C(OC)C2=C[N+](C)=C3C4=C(C=CC3=C2C=C1)C=C1OCOC1=C4
EC numbers: 1.3.1.107 (sanguinarine reductase)

The same reaction in each source database:
- MetaCyc RXN-15543: chelerythrine + NAD(P)H => dihydrochelerythrine + NAD(P)+
- ModelSEED rxn46349: Chelerythrine + NADH-P-OR-NOP = NAD-P-OR-NOP + 12,13-dihydrochelerythrine
